hpxa (ZFIN:ZDB-GENE-030131-5773)
GO-CAM causal activity model. Organism: Danio rerio.

Annotated activities:
- hpxa acts causally upstream of or within cellular response to estrogen stimulus [direct assay: PMID 18618001]